uncharacterized protein
KEGG ortholog K09727

Functional classification:
  KEGG Orthology (KO) > Not Included in Pathway or Brite > Poorly characterized > Function unknown

Cross-references:
  COG: COG1844
